MNXR113643: L-phenylalanine 2,3-aminomutase [(R)-3-amino-3-phenylpropanoate forming]

Reaction: L-phenylalanine (MNXM741664) = L-beta-phenylalanine (MNXM97137)
Mass and charge balanced.
Compounds:
- L-phenylalanine (MNXM741664; chebi:58095), C9H11NO2, charge 0, SMILES [NH3+][C@@H](CC1=CC=CC=C1)C(=O)[O-]
- L-beta-phenylalanine (MNXM97137; chebi:67158), C9H11NO2, charge 0, SMILES [NH3+][C@H](CC(=O)[O-])C1=CC=CC=C1
EC numbers: 5.4.3.10 (phenylalanine aminomutase (L-beta-phenylalanine forming))

The same reaction in each source database:
- KEGG R10286 (L-phenylalanine 2,3-aminomutase [(R)-3-amino-3-phenylpropanoate forming]): L-Phenylalanine <=> L-beta-Phenylalanine
- MetaCyc RXN-13484: L-phenylalanine => (3R)-beta-phenylalanine
- Rhea 34395: L-phenylalanine = (3R)-beta-phenylalanine
- ModelSEED rxn40128 (L-phenylalanine 2,3-aminomutase [(R)-3-amino-3-phenylpropanoate forming]): L-Phenylalanine = L-beta-Phenylalanine
